Tryptophan-dependent IAA synthesis pathway
Cloning and Functional Analysis of the Aldehyde Dehydrogenase Gene VvALDH in the IAA Synthesis Pathway of Volvariella volvacea. Mingjuan Mao, et al. J Fungi (Basel). 2025 Nov;11(11). PMC12653463, F1

Tryptophan-dependent IAA synthesis pathway. Notes: Different colors represent different pathways, the oval shape is the enzyme, the rectangle is the intermediate product, and hexagonal stars are genes. Trp: tryptophan, IAM: indole-3-acetamide, IPyA: indole-3-pyruvate, IAAld: indole-3-acetaldehyde, TAM: tryptamine, IAOx: indole-3-acetaldehyde oxime, IAN: indole-3-acetonitrile, IAA: indole-3-acetic acid, TMO: tryptophan monooxygenase, IaaH: IAA amide hydrolase, TAA: tryptophan aminotransferase, IPDC: indole pyruvate decarboxylase, ALDH: aldehyde dehydrogenase, TDC: tryptophan decarboxylase, MAO: tryptamine oxidase. CYP79B: cytochrome P450 isoenzyme, CY83B: cytochrome P450 monooxygenase, NIT: nitrilase, TSO: tryptophan side chain oxidase, YUCCA: flavin monooxygenase
